Curated chemical-gene interactions, Comparative Toxicogenomics Database
Organism: Tigriopus japonicus

The compound results in decreased expression of mRNA:
- CPR125, CPR20, ECR, MAP3K1, PC, TSL, TUBA1A, VTG1, VTG2 (PMID 23714145)

The compound results in increased expression of mRNA:
- ACR-25, ARF4, CYP9A19, CYP9B1, CYP9G3, HEBP2, NACHRBETA1, WRNIP1 (PMID 23714145)

Compound: manganese sulfate (MeSH C039798)
